Type: phenotype
Organism: Homo sapiens

Curated causal relations that act on it:
- A5/b1 integrin (complex: ITGB1, ITGA5) up-regulates [this phenotype].
  Evidence (PMID 32928643; Homo sapiens): CTGF is highly expressed in PDAC tissues, especially in tumor stroma (as shown by immunohistochemistry, CTGF: brown stain). The tumor cell-secreted CTGF promotes pancreatic stellate cell (PSC) proliferation, adhesion, and migration via integrin α5β1, leading to extracellular matrix (ECM) deposition.Pancreatic cancer cells secrete high levels of CTGF that binds to integrin α5β1, promoting PSC proliferation, adhesion, and migration
- TGFB1 (Transforming growth factor beta-1 proprotein) up-regulates [this phenotype].
  Evidence (PMID 38540204; Homo sapiens, pancreas): Resident fibroblasts, especially PSC, have the ability to transdifferentiate from a "quiescent" retinoid/lipid storing phenotype in the normal pancreas to an "activated" α-smooth muscle-actin-producing myofibroblastic phenotype through tumor-derived stimuli such as cytokines (interleukin(IL)-1, IL-6, and IL-8 and tumor necrosis factor (TNF)-α), growth factors (platelet-derived growth factor (PDGF) and tumor growth factor (TGF)-β), and reactive oxygen species [33]. Activated PSCs can, in turn, produce autocrine factors such as PDGF, TGF-β, and cytokines, which may contribute to a looping mechanism promoting a desmoplastic reaction
- TGFB2 (Transforming growth factor beta-2 proprotein) up-regulates [this phenotype].
  Evidence (PMID 38540204; Homo sapiens, pancreas): Resident fibroblasts, especially PSC, have the ability to transdifferentiate from a "quiescent" retinoid/lipid storing phenotype in the normal pancreas to an "activated" α-smooth muscle-actin-producing myofibroblastic phenotype through tumor-derived stimuli such as cytokines (interleukin(IL)-1, IL-6, and IL-8 and tumor necrosis factor (TNF)-α), growth factors (platelet-derived growth factor (PDGF) and tumor growth factor (TGF)-β), and reactive oxygen species [33]. Activated PSCs can, in turn, produce autocrine factors such as PDGF, TGF-β, and cytokines, which may contribute to a looping mechanism promoting a desmoplastic reaction

Regulated entity: Activated PSC
Identifier: SIGNOR-PH224